L-histidine biosynthesis in Shewanella pealeana (strain ATCC 700345 / ANG-SQ1)

Class: Amino-acid biosynthesis

Sub-pathway: L-histidine from 5-phospho-alpha-D-ribose 1-diphosphate
Step 1 of 9: ATP phosphoribosyltransferase, gene hisG (Spea_2456), UniProt A8H5D9, EC 2.4.2.17
  1-(5-phospho-beta-D-ribosyl)-ATP + diphosphate = 5-phospho-alpha-D-ribose 1-diphosphate + ATP [RHEA:18473]
  Cofactors: Mg(2+)
  Regulation: Feedback inhibited by histidine.
  Location: Cytoplasm
  Function: Catalyzes the condensation of ATP and 5-phosphoribose 1-diphosphate to form N'-(5'-phosphoribosyl)-ATP (PR-ATP). Has a crucial role in the pathway because the rate of histidine biosynthesis seems to be controlled primarily by regulation of HisG enzymatic activity.
  Evidence for the pathway: by sequence model
Step 4 of 9: 1-(5-phosphoribosyl)-5-[(5-phosphoribosylamino)methylideneamino] imidazole-4-carboxamide isomerase, gene hisA (Spea_2461), UniProt A8H5E4, EC 5.3.1.16
  1-(5-phospho-beta-D-ribosyl)-5-[(5-phospho-beta-D-ribosylamino)methylideneamino]imidazole-4-carboxamide = 5-[(5-phospho-1-deoxy-D-ribulos-1-ylimino)methylamino]-1-(5-phospho-beta-D-ribosyl)imidazole-4-carboxamide [RHEA:15469]
  Location: Cytoplasm
  Evidence for the pathway: by sequence model
Step 5 of 9: Imidazole glycerol phosphate synthase subunit HisF, gene hisF (Spea_2462), UniProt A8H5E5, EC 4.3.2.10
  5-[(5-phospho-1-deoxy-D-ribulos-1-ylimino)methylamino]-1-(5-phospho-beta-D-ribosyl)imidazole-4-carboxamide + L-glutamine = D-erythro-1-(imidazol-4-yl)glycerol 3-phosphate + 5-amino-1-(5-phospho-beta-D-ribosyl)imidazole-4-carboxamide + L-glutamate + H(+) [RHEA:24793]
  Location: Cytoplasm
  Evidence for the pathway: by sequence model
